RAB3A (RAB3A, member RAS oncogene family)
Signalling relations curated in SPIKE. Organism: Homo sapiens.

- Member of: Rab GTPases (family)
- Interacts with: TIMP2 (Y2H) [PMID 17145710]; SYTL4 (IP) [PMID 16189514]; RAB3IP (IP) [PMID 16189514]; RAB3IL1 (IP) [PMID 16189514]; RABAC1 (IP) [PMID 16189514]